PRKACG: pathway-derived functional interactions
Reactome functional interaction network. Organism: Homo sapiens.

PRKACG acts on [activation] ABCC8, CSF2RA, CSF2RB, IL3RA, ITPR1, ITPR2, ITPR3, JAK2, KCNB1, KCNC2, KCNG2, KCNJ11, KCNS3.
PRKACG acts on [catalysis, same complex, shared input] NFKB1, RELA.
PRKACG acts on [catalysis] ABCA1, AQP2, GLI1, GLI2, GLI3, GSK3A, GSK3B, LIPE, MAPKAPK5, MLXIPL, NOS3, PDC, PDE4B, PFKFB1, PHKA1, PHKA2, PHKB, PHKG1, PHKG2, PLIN1, RAP1GAP2, SUFU.
PRKACG acts on and is acted on by [activation] CSF2, IL3.
PRKACG acts on and is inhibited (-) by [catalysis, inhibition] PPP1R1B.
PRKACG is acted on by [activation] CAV1.
PRKACG is acted on by [catalysis] ADCY6, ADCY7, ADCY8, ADCY9.
PRKACG is functionally linked, without direction, to [same complex, shared input] AKAP1, AKAP10, AKAP5, NR3C1, ROBO2.
PRKACG is functionally linked, without direction, to [same complex] IQGAP1, PRKAR1A, PRKAR1B, PRKAR2A, PRKAR2B.
PRKACG is functionally linked, without direction, to [same reaction] RAPGEF3, RAPGEF4.